MNXR135503: glycoprotein-phosphatidylinositol phosphatidohydrolase

Reaction: 1,2-diacyl-sn-glycerol 3-phosphate (MNXM1107828) = H2O (WATER)
Not balanced or not checked.
Compounds:
- 1,2-diacyl-sn-glycerol 3-phosphate (MNXM1107828; seedM:cpd11422), C5H5O8P*2, charge -2, SMILES [*]C(=O)OCC(COP(=O)([O-])[O-])OC([*])=O
- H2O (WATER; mnx:WATER), H2O, charge 0, SMILES [H]O[H]
EC numbers: 3.1.4.50 (glycosylphosphatidylinositol phospholipase D)

The same reaction in each source database:
- ModelSEED rxn07123 (glycoprotein-phosphatidylinositol phosphatidohydrolase): H2O = 1,2-diacyl-sn-glycerol 3-phosphate
